Relations of Homo sapiens ZNF578 in Comparative Toxicogenomics Database, through Pathway Commons

ZNF578 is affected by Aflatoxin B2 alpha [PMID 30157460]; acrylamide [PMID 32763439]; aristolochic acid A [PMID 33212167]; benzo[a]pyrene [PMID 27901495, 30157460, 32234424]; dioxygen [PMID 26516004]; formaldehyde [PMID 27664576]; hydroquinone [PMID 31256213].